SynGO synapse annotation of Syn2
GO-CAM causal activity model. Organism: Rattus norvegicus.
Rationale: Thiel et al. isolated synaptic vesicle from rat brain to investigate how synapsin II is anchored to the vesicle membrane. To this end, they used salt extraction and limited proteolysis by trypsin, and they assessed binding of recombinant synapsin II to synaptic vesicles. Synapsin II was partially degraded by limited proteolysis. Moreover, part of the protein was removed by high ionic strength buffers suggesting that the protein is a peripheral membrane protein of synaptic vesicles.. Experimental description: Small synaptic vesicles were purified from rat neocortex (male Sprague-Dawley; body weight 150-200 g) through the step of chromatography on controlled pore glass as described by Huttner et al. (1983). For the synapsin2 purification, a plasmid containing the full- length cDNA of rat synapsin IIb (Südhof et al., 1989b), was used.

Annotated activities:
1. activity of Syn2 [PMID 2118908]
   occurs in: extrinsic component of synaptic vesicle membrane (part of neocortex) [PMID 2118908]

Gene products: Syn2